# MalR regulon

Organism: Alteromonadales bacterium TW-7
Source: RegPrecise 3
Regulator type: Transcription factor
Regulation mode: repressor
Size: 9 genes in 6 operons
Method: comparative genomics reconstruction; positions are relative to the first gene's start codon

Regulated operons:
- susB. Site: AAATGAATACGTATGTAGAT at -85 (score 5.7). Genes: susB (ATW7_17172): Alpha-glucosidase (EC 3.2.1.20).
- omp(Mal)-trpH-susA. Site: GCTTGAATACGTATGCATAA at -139 (score 6). Genes: omp(Mal) (ATW7_07439): Predicted maltose-specific outer membrane transporter, TonB-dependent; trpH (ATW7_07434): Tryptophan halogenase; susA (ATW7_07429): Neopullulanase (EC 3.2.1.135).
- amyA. Site: ACCTGAATACGTATGCAGCA at -86 (score 5.9). Genes: amyA (ATW7_07424): Alpha-amylase (EC 3.2.1.1).
- omp(Mal)2-pulA. Site: TACTGCATACGTATTCATCA at -108 (score 6.1). Genes: omp(Mal)2 (ATW7_17257): Predicted maltose-specific outer membrane transporter, TonB-dependent; pulA (ATW7_17262): Alpha-1,6-glucosidases, pullulanase-type.
- amyA2. Site: TAATGCATACGTATTCAGTT at -110 (score 6.1). Genes: amyA2 (ATW7_11801): Alpha-amylase precursor (EC 3.2.1.1).
- malZ. Site: TTGTGCATACGTATGCAGTC at -124 (score 5.9). Genes: malZ (ATW7_07444): Maltodextrin glucosidase (EC 3.2.1.20).

Biological process: Maltose utilization; Maltodextrin utilization
Effector: Maltose
Regulator family: LacI
Regulator locus tag: ATW7_07389
Regulog: MalR - Alteromonadales
